Antazoline (INN)
KEGG drug D07458

[Properties]
  Formula: C17H19N3
  Exact mass: 265.1579
  Mol weight: 265.35

[Efficacy]
  Antiallergic, H1 receptor antagonist

[Targets]
  HRH1

[Pathways of the targets]
  Calcium signaling pathway (hsa04020)
  Neuroactive ligand-receptor interaction (hsa04080)

[Interactions]
  Drug interaction

[Class]
  Anti-allergic agent
  DG01557  Histamine receptor antagonist
  DG01482  Histamine receptor H1 antagonist

[Classification]
  Anatomical Therapeutic Chemical (ATC) classification > R RESPIRATORY SYSTEM > R01 NASAL PREPARATIONS > R01A DECONGESTANTS AND OTHER NASAL PREPARATIONS FOR TOPICAL USE > R01AC Antiallergic agents, excl. corticosteroids > R01AC04 Antazoline
  Anatomical Therapeutic Chemical (ATC) classification > R RESPIRATORY SYSTEM > R06 ANTIHISTAMINES FOR SYSTEMIC USE > R06A ANTIHISTAMINES FOR SYSTEMIC USE > R06AX Other antihistamines for systemic use > R06AX05 Antazoline
  Drug groups > Anti-allergic agent > DG01557  Histamine receptor antagonist > DG01482  Histamine receptor H1 antagonist > DG01037  Antazoline
  Target-based classification of drugs > G Protein-coupled receptors > Rhodopsin family > Histamine > HRH1

[Comment]
  ATC code: R01AC04 R06AX05
  Chemical structure group: DG01037

[Cross-references]
  CAS: 91-75-8
  PubChem: 51091789
  LigandBox: D07458
  NIKKAJI: J4.345A
